Possible Homo sapiens genes, matched automatically to the figure's text: NKIRAS2, PINX1, CDH6

Caption: EBV-induced oncogenesis through the NF-κB signaling pathway. LMP1 can enhance the activity of NF-κB, enter the nucleus to activate transcription and promote cell proliferation, migration and invasion. LMP1 can inhibit the expression of miRNA-203 through NF-κB, resulting in high expression of CDH6 and EMT. At the same time, LMP1 can also activate the IKK2/TPL2/JNK signaling axis, which is beneficial to the survival of LCL. The combination of LMP1 and p65 can activate hTERT and inhibit PINX1, which together promote cell immortalization. EBV-miRNA-BART13 inhibits NKIRAS2, thereby promoting cell proliferation, migration and invasion
Paper: Signaling pathways of EBV-induced oncogenesis. Yin Luo, et al. Cancer Cell Int. 2021;21:93. PMC7868022, Fig. 1
Pathway figure: EBV-induced oncogenesis through the NFKB signaling pathway
